Class: protein

Ligands:
1. monalizumab (antibody, binding, selective; pKd 10.6; human)

Target: killer cell lectin like receptor C1 (CD159a)
Family: CD molecules
Genes: human KLRC1; mouse Klrc1; rat Klrc1